microRNA: hsa-miR-7109-3p
Species: Homo sapiens
Database: miRTarBase
Content: experimentally tested microRNA to target interactions; genes are those of the organism named

Weak evidence from HITS-CLIP, PMID 19536157 (9):
- SUSD1 (sushi domain containing 1)
- IRGQ (immunity related GTPase Q)
- FAM110B (family with sequence similarity 110 member B)
- ZNF850 (zinc finger protein 850)
- MED28 (mediator complex subunit 28)
- FGF1 (fibroblast growth factor 1)
- MRO (maestro)
- PSG4 (pregnancy specific beta-1-glycoprotein 4)
- ZBTB8B (zinc finger and BTB domain containing 8B)

Weak evidence from HITS-CLIP, PMID 23824327 (30):
- CBLN2 (cerebellin 2 precursor)
- ENAH (ENAH actin regulator)
- VPS52 (VPS52 subunit of GARP complex)
- POC5 (POC5 centriolar protein)
- EHD3 (EH domain containing 3)
- HRK (harakiri, BCL2 interacting protein)
- SLC33A1 (solute carrier family 33 member 1)
- SAMD5 (sterile alpha motif domain containing 5)
- HS3ST1 (heparan sulfate-glucosamine 3-sulfotransferase 1)
- FAM185A (family with sequence similarity 185 member A)
- BNIP3L (BCL2 interacting protein 3 like)
- RCOR1 (REST corepressor 1)
- ZNF225 (zinc finger protein 225)
- PELI3 (pellino E3 ubiquitin protein ligase family member 3)
- PAK3 (p21 (RAC1) activated kinase 3)
- SMARCC2 (SWI/SNF related BAF chromatin remodeling complex subunit C2)
- UEVLD (UEV and lactate/malate dehyrogenase domains)
- ZNF660 (zinc finger protein 660)
- NRIP2 (nuclear receptor interacting protein 2)
- CD84 (CD84 molecule)
- RNF115 (ring finger protein 115)
- TMEM151B (transmembrane protein 151B)
- ERCC1 (ERCC excision repair 1, endonuclease non-catalytic subunit)
- SHOX (SHOX homeobox)
- RUSF1 (RUS family member 1)
- LMBR1L (limb development membrane protein 1 like)
- SIT1 (signaling threshold regulating transmembrane adaptor 1)
- TIMM10 (translocase of inner mitochondrial membrane 10)
- VPS37A (VPS37A subunit of ESCRT-I)
- SRFBP1 (serum response factor binding protein 1)

Weak evidence from HITS-CLIP, PMID 28735896 (1):
NCS1

Weak evidence from PAR-CLIP, PMID 20371350 (4):
- ETV3 (ETS variant transcription factor 3)
- FEM1C (fem-1 homolog C)
- FZD1 (frizzled class receptor 1)
- HNRNPL (heterogeneous nuclear ribonucleoprotein L)

Weak evidence from PAR-CLIP, PMID 21572407 (5):
SLC6A8, FOXN2, PKN2, WIPF2, FGF2

Weak evidence from PAR-CLIP, PMID 22012620 (4):
ERBB3, PHOX2B, SLC16A1, STYK1

Weak evidence from PAR-CLIP, PMID 22100165 (4):
DDX19A, CACNG8, RORA, NRAS

Weak evidence from PAR-CLIP, PMID 22291592 (2):
- DNAJB13 (DnaJ heat shock protein family (Hsp40) member B13)
- PAK4 (p21 (RAC1) activated kinase 4)

Weak evidence from PAR-CLIP, PMID 23446348 (1):
ZNF354B

Weak evidence from PAR-CLIP, PMID 23592263 (6):
CFL2, CHAC1, IGDCC4, PAX5, RESF1, URM1

Weak evidence from PAR-CLIP, PMID 23708386 (1):
TMEM179

Weak evidence from PAR-CLIP, PMID 26701625 (4):
- ILF3 (interleukin enhancer binding factor 3)
- PIP4K2C (phosphatidylinositol-5-phosphate 4-kinase type 2 gamma)
- SMYD5 (SMYD family member 5)
- TMEM68 (transmembrane protein 68)

Weak evidence from PAR-CLIP, PMID 27292025 (2):
RNF39, SERINC3
